4,5,6,7-Tetrachloro-2-trifluoromethylbenzimidazole
KEGG compound C11322

Properties
Formula: C8HCl4F3N2
Exact mass: 321.8846
Mol weight: 323.91

Cross-references
CAS: 2338-29-6
PubChem: 13497
NIKKAJI: J41.301A
